Pathway: L-arginine biosynthesis
Organism: Salmonella arizonae (strain ATCC BAA-731 / CDC346-86 / RSK2980)

Class: Amino-acid biosynthesis

Regulator: Arginine repressor, gene argR (SARI_04273), UniProt A9MNX4
  Location: Cytoplasm
  Function: Regulates arginine biosynthesis genes.

Sub-pathway: L-ornithine from N(2)-acetyl-L-ornithine (linear)
Step 1 of 1: Acetylornithine deacetylase, gene argE (SARI_03544), UniProt A9MI13, EC 3.5.1.16
  N(2)-acetyl-L-ornithine + H2O = L-ornithine + acetate [RHEA:15941]
  Cofactors: Zn(2+), Co(2+), glutathione
  Location: Cytoplasm
  Function: Catalyzes the hydrolysis of the amide bond of N(2)-acetylated L-amino acids. Cleaves the acetyl group from N-acetyl-L-ornithine to form L-ornithine, an intermediate in L-arginine biosynthesis pathway, and a branchpoint in the synthesis of polyamines.
  Evidence for the pathway: by sequence model

Sub-pathway: L-arginine from L-ornithine and carbamoyl phosphate
Step 2 of 3: Argininosuccinate synthase, gene argG (SARI_04334), UniProt A9MP33, EC 6.3.4.5
  L-citrulline + L-aspartate + ATP = 2-(N(omega)-L-arginino)succinate + AMP + diphosphate + H(+) [RHEA:10932]
  Location: Cytoplasm
  Evidence for the pathway: by sequence model
Step 3 of 3: Argininosuccinate lyase, gene argH (SARI_03541), UniProt A9MHH3, EC 4.3.2.1
  2-(N(omega)-L-arginino)succinate = fumarate + L-arginine [RHEA:24020]
  Location: Cytoplasm
  Evidence for the pathway: by sequence model

Sub-pathway: N(2)-acetyl-L-ornithine from L-glutamate
Step 1 of 4: Amino-acid acetyltransferase, gene argA (SARI_04668), UniProt A9MS91, EC 2.3.1.1
  L-glutamate + acetyl-CoA = N-acetyl-L-glutamate + CoA + H(+) [RHEA:24292]
  Location: Cytoplasm
  Evidence for the pathway: by sequence model
Step 2 of 4: Acetylglutamate kinase, gene argB (SARI_03542), UniProt A9MI11, EC 2.7.2.8
  N-acetyl-L-glutamate + ATP = N-acetyl-L-glutamyl 5-phosphate + ADP [RHEA:14629]
  Location: Cytoplasm
  Evidence for the pathway: by sequence model
